Docosanoid derivatives
======================

SwissLipids class SLM:000501331.
Parent class: Fatty acyls and derivatives
ChEBI: CHEBI:131863
Subclasses: Hydroperoxydocosahexaenoates; Hydroxydocosahexaenoates
Lipid structures in the class: 7